# eukaryotic translation initiation factor 2 alpha kinase 4
Class: enzyme
Family: GCN2 subfamily
Genes: human EIF2AK4; mouse Eif2ak4; rat Eif2ak4

Ligands:
HC-7366 (activator, activation; pIC50 7.9; human; PMID 38530741)
NXP800 (activator, activation; human; PMID 40717483)
compound 39 [PMID: 36127295] (inhibitor, inhibition; pIC50 8.3; human; PMID 36127295)
compound A127 [WO2013110309] (inhibitor, inhibition; pIC50 6.5; human; PMID 24900825)